MNXR201291: reaction in the MetaNetX namespace

Reaction: GMP + inosine = IMP + guanosine
Mass and charge balanced.
Compounds:
- GMP (MNXM1101285; chebi:58115), C10H12N5O8P, charge -2, SMILES NC1=NC2=C(N=CN2[C@@H]2O[C@H](COP(=O)([O-])[O-])[C@@H](O)[C@H]2O)C(=O)N1
- inosine (MNXM1103335; chebi:17596), C10H12N4O5, charge 0, SMILES OC[C@H]1O[C@@H](N2C=NC3=C2N=CN=C3O)[C@H](O)[C@@H]1O
- IMP (MNXM1101868; chebi:58053), C10H11N4O8P, charge -2, SMILES O=C1NC=NC2=C1N=CN2[C@@H]1O[C@H](COP(=O)([O-])[O-])[C@@H](O)[C@H]1O
- guanosine (MNXM1103400; chebi:16750), C10H13N5O5, charge 0, SMILES NC1=NC2=C(N=CN2[C@@H]2O[C@H](CO)[C@@H](O)[C@H]2O)C(=O)N1

The same reaction in each source database:
- Rhea 69584: inosine + GMP = guanosine + IMP
